Aerobic Respiration (MetaCyc pathway class)

ModelSEED biochemistry holds 56 reactions in this class.

Broader classes: ; Generation of Precursor Metabolite and Energy

Narrower classes: Tetrathionate Oxidation

Pathways whose reactions all fall in this class (19):
- aerobic respiration I (cytochrome c) (12 reactions)
- aerobic respiration II (cytochrome c) (yeast) (11 reactions)
- aerobic respiration III (alternative oxidase pathway) (11 reactions)
- arsenite oxidation I (respiratory) (4 reactions)
- arsenite oxidation II (respiratory) (2 reactions)
- D-lactate to cytochrome bo oxidase electron transfer (11 reactions)
- glycerol-3-phosphate to cytochrome bo oxidase electron transfer (11 reactions)
- NADH to cytochrome bd oxidase electron transfer I (9 reactions)
- NADH to cytochrome bd oxidase electron transfer II (8 reactions)
- NADH to cytochrome bo oxidase electron transfer I (9 reactions)
- NADH to cytochrome bo oxidase electron transfer II (8 reactions)
- proline to cytochrome bo oxidase electron transfer (5 reactions)
- pyruvate to cytochrome bd oxidase electron transfer (8 reactions)
- pyruvate to cytochrome bo oxidase electron transfer (8 reactions)
- succinate to cytochrome bd oxidase electron transfer (8 reactions)
- succinate to cytochrome bo oxidase electron transfer (8 reactions)
- tetrathionate oxidation (1 reactions)
- thiosulfate oxidation I (to tetrathionate) (1 reactions)
- thiosulfate oxidation II (via tetrathionate) (12 reactions)